Reaction: H(+) + glycine + a reduced thioredoxin + phosphate = acetyl phosphate + an oxidized thioredoxin + NH4(+) + H2O
Mass and charge balanced.
Compounds:
- H(+) (MNXM1; mnx:PROTON), H, charge 1, SMILES [H+]
- glycine (MNXM29; chebi:57305), C2H5NO2, charge 0, SMILES [NH3+]CC(=O)[O-]
- a reduced thioredoxin (MNXM741335; metacycM:Red-Thioredoxin), C10H14N4O4S2*4, charge 0, SMILES [*]NC(CS)C(=O)NC([*])C(=O)NC([*])C(=O)NC(CS)C([*])=O
- phosphate (MNXM9; chebi:43474), HO4P, charge -2, SMILES [H]OP(=O)([O-])[O-]
- acetyl phosphate (MNXM280; chebi:22191), C2H3O5P, charge -2, SMILES CC(=O)OP(=O)([O-])[O-]
- an oxidized thioredoxin (MNXM729078; metacycM:Ox-Thioredoxin), C10H12N4O4S2*4, charge 0, SMILES [*]NC1CSSCC(C([*])=O)NC(=O)C([*])NC(=O)C([*])NC1=O
- NH4(+) (MNXM729302; chebi:28938), H4N, charge 1, SMILES [H][N+]([H])([H])[H]
- H2O (WATER; mnx:WATER), H2O, charge 0, SMILES [H]O[H]

The same reaction in each source database:
- MetaCyc: acetyl phosphate + ammonium + an oxidized thioredoxin + H2O <= glycine + phosphate + a reduced thioredoxin + H+

Names: glycine reductase
EC numbers: 1.21.4.2 (glycine reductase)
Source identifiers: MetaCyc RXN-7566
MetaNetX MNXR149816
